Organism: Herpetosiphon aurantiacus (strain ATCC 23779 / DSM 785 / 114-95)

Sub-pathway: D-xylulose 5-phosphate from L-arabinose (bacterial route)
Step 1 of 3: L-arabinose isomerase, gene araA (Haur_3664), UniProt A9B689, EC 5.3.1.4
  beta-L-arabinopyranose = L-ribulose [RHEA:14821]
  Cofactors: Mn(2+)
  Function: Catalyzes the conversion of L-arabinose to L-ribulose.
  Evidence for the pathway: by sequence model

Pathway: L-arabinose degradation via L-ribulose (carbohydrate degradation) in Herpetosiphon aurantiacus (strain ATCC 23779 / DSM 785 / 114-95).
